EC 2.3.1.39, [acyl-carrier-protein] S-malonyltransferase (SABIO-RK enzyme)
Other names: malonyl-CoA:[acyl-carrier protein] S-malonyltransferase; [acyl carrier protein]malonyltransferase; FabD; malonyl coenzyme A-acyl carrier protein transacylase; malonyl transacylase; malonyl transferase; malonyl-CoA-acyl carrier protein transacylase; malonyl-CoA:[acyl-carrier-protein] S-malonyltransferase; malonyl-CoA:ACP transacylase; malonyl-CoA:ACP-SH transacylase; malonyl-CoA:AcpM transacylase; malonyl-CoA:acyl carrier protein transacylase; malonyl-CoA:acyl-carrier-protein transacylase; malonyl-CoA/dephospho-CoA acyltransferase; MAT; MCAT; MdcH
Class: Transferases > Acyltransferases > Acyltransferases

Reactions measured:
- Malonyl-CoA + Holo-[acyl-carrier protein] <-> Coenzyme A + Malonyl-[acyl-carrier protein]
- Acetyl-CoA + 2 Malonyl-CoA <-> 3 Coenzyme A + 2 CO2 + Triacetate lactone
- Malonyl-CoA + Pantetheine <-> Coenzyme A + Malonylpantetheine
- Holo-[acyl-carrier protein] + 2-Methylmalonyl-CoA <-> Coenzyme A + Methylmalonyl-[acyl-carrier protein]
- Acetyl-CoA + Holo-[acyl-carrier protein] <-> Coenzyme A + Acetyl-[acyl-carrier protein]
- Malonyl-CoA + [Peptidyl-carrier protein] <-> Coenzyme A + Malonyl-[peptidyl-carrier protein]